ifn alpha signaling pathway

Organism: Homo sapiens
Source: BioCarta (as imported by the Pathway Interaction Database) ifnapathway

Steps (the source gives no order; links and order are inferred where one step's product is used by another):

Reaction 1: Complex assembly
Equation: IFNAR2/TYK2 + IFNAR1/JAK1 + IFN-beta (IFNB1) [extracellular region] => IFN-beta/IFNAR1/IFNAR2/JAK1/TYK2
Where:
  IFNAR2/TYK2 = complex of TYK2, IFNAR2
  IFNAR1/JAK1 = complex of JAK1, IFNAR1
  IFN-beta/IFNAR1/IFNAR2/JAK1/TYK2 = complex of JAK1, IFN-beta (IFNB1), TYK2, IFNAR1, IFNAR2
Followed by: step 2, step 3

Reaction 2
Equation: STAT1 => STAT1 {active}
Enzyme or catalyst: IFN-beta/IFNAR1/IFNAR2/JAK1/TYK2
Followed by: step 10, step 6

Reaction 3
Equation: STAT2 => STAT2 {active}
Enzyme or catalyst: IFN-beta/IFNAR1/IFNAR2/JAK1/TYK2
Followed by: step 10

Reaction 4: Complex assembly
Equation: IFN (IFNA1) [extracellular region] + IFNAR2/TYK2 + IFNAR1/JAK1 => IFN-alpha/IFNAR1/IFNAR2/JAK1/TYK2
Where:
  IFN-alpha/IFNAR1/IFNAR2/JAK1/TYK2 = complex of IFN (IFNA1), JAK1, TYK2, IFNAR1, IFNAR2
Followed by: step 5, step 9

Reaction 5
Equation: STAT1 => STAT1 {active}
Enzyme or catalyst: IFN-alpha/IFNAR1/IFNAR2/JAK1/TYK2
Followed by: step 10, step 6

Reaction 6: Complex assembly
Equation: 2 STAT1 {active} => STAT1/STAT1 (GAF) {active} [cytoplasm]
Where:
  STAT1/STAT1 (GAF) {active} = complex of 2 STAT1
Followed by: step 7

Reaction 7: Transport
Equation: STAT1/STAT1 (GAF) {active} [cytoplasm] => STAT1/STAT1 (GAF) {active} [nucleus]
Followed by: step 8

Reaction 8: Gene expression
Positive regulators: STAT1/STAT1 (GAF) {active} [nucleus]

Reaction 9
Equation: STAT2 => STAT2 {active}
Enzyme or catalyst: IFN-alpha/IFNAR1/IFNAR2/JAK1/TYK2
Followed by: step 10

Reaction 10: Complex assembly
Equation: STAT1 {active} + STAT2 {active} => STAT1/STAT2 (ISGF3-alpha) {active} [cytoplasm]
Where:
  STAT1/STAT2 (ISGF3-alpha) {active} = complex of STAT1, STAT2
Followed by: step 11

Reaction 11: Transport
Equation: STAT1/STAT2 (ISGF3-alpha) {active} [cytoplasm] => STAT1/STAT2 (ISGF3-alpha) {active} [nucleus]
Followed by: step 13

Reaction 12: Transport
Equation: p48 (ST13) [cytoplasm] => p48 (ST13) [nucleus]
Followed by: step 13

Reaction 13: Complex assembly
Equation: STAT1/STAT2 (ISGF3-alpha) {active} + p48 (ST13) => STAT1/STAT2/p48
Compartment: nucleus
Where:
  STAT1/STAT2/p48 = complex of STAT1, STAT2, p48 (ST13)
Followed by: step 14

Reaction 14: Gene expression
Positive regulators: STAT1/STAT2/p48 [nucleus]

Members (9): IFNA1, IFNAR1, IFNAR2, IFNB1, JAK1, ST13, STAT1, STAT2, TYK2